OptFlux repository model iCM925: Glyoxylate and dicarboxylate metabolism
Organism: an organism that the file does not name
9 reactions and 9 genes.

reaction | equation | compartment | EC | gene rule | PMID
GLYOR | 12ethd + nad <-> gcald + 3 h + nadh | cytoplasm | - | Cbei_0455 | -
GCALDD: Glycolaldehyde dehydrogenase | gcald + h2o + nad <-> glyclt + 2 h + nadh | cytoplasm | 1.2.1.21 | Cbei_4936 | -
GLYCTO2: Glycolate oxidase | glyclt + q8 -> glx + q8h2 | cytoplasm | - | Cbei_0312 | -
GLXCL: Glyoxalate carboligase | 2 glx + h -> 2h3oppan + co2 | cytoplasm | 4.1.1.47 | Cbei_0217 | -
TRSAR | 2h3oppan + h + nadh -> glyc-R + nad | cytoplasm | - | Cbei_1311 | -
TRSARy | 2h3oppan + h + nadph -> glyc-R + nadp | cytoplasm | - | Cbei_1311 | -
GLYCLTDx: Glycolate dehydrogenase (NAD) | glx + h + nadh -> glyclt + nad | cytoplasm | 1.1.1.26, 1.1.1.29, 1.1.1.79 | Cbei_1946 | -
PGLYCP: Phosphoglycolate phosphatase | 2pglyc + h2o -> glyclt + pi | cytoplasm | 3.1.3.18 | Cbei_2326 or Cbei_3741 | -
TARTD: L(+)-tartrate dehydratase | tartr-L -> h2o + oaa | cytoplasm | 4.2.1.32 | Cbei_0189 | -